Cacnb3 (MGI:MGI:103307)
GO-CAM causal activity model. Organism: Mus musculus.

Annotated activities:
- Cacnb3 has high voltage-gated calcium channel activity [PMID 10494839]
- Cacnb3 acts causally upstream of or within T cell receptor signaling pathway [PMID 17028169]
- Cacnb3 has protein binding; input Cacna1a [PMID 10328888]
- Cacnb3 has protein binding; input Cacna1b [PMID 10328888]
Other statements:
- Cacnb3 (part of voltage-gated calcium channel complex) [PMID 10328888]